Organism: Homo sapiens
Source: PhosphoSitePlus regulatory sites

Modified sites with a known effect (12):
- K39 sumoylation: MYASTECkAEVTPSQ | function: sumoylation; protein stabilization; ubiquitination | process: cell growth, induced; transcription, induced | note: Sumoylation inhibits NRF2 ubiquitination-dependent degradation, increased expression of NRF2 related genes, increased NRF2 binding to the promoter regions of antioxidant genes and expression of NRF2 related genes, promotes tumor growth | PMID 37660919
- S53 phosphorylation: QHGNRTFsYTLEDHT | function: molecular association, regulation | process: transcription, induced | protein binding: NRF2 (disrupted) | note: free NRF2 nuclear localization, NQO1, GCLC transcription induced | PMID 30576774
- S104 O-GalNAc: KVVLASSsPVFKAMF | domain BTB | function: protein degradation; ubiquitination | process: transcription, inhibited | protein binding: CUL3 (induced) | note: NRF2 ubiquitination and degradation | PMID 28663241
- S104 phosphorylation: KVVLASSsPVFKAMF | domain BTB | function: molecular association, regulation | protein binding: PIN1 (induced) | PMID 34918396
- K108 ubiquitylation: ASSSPVFkAMFTNGL | domain BTB | function: protein degradation | PMID 36163178
- T277 phosphorylation: AVRCHSLtPNFLQMQ | domain BACK | function: molecular association, regulation | protein binding: PIN1 (induced) | PMID 34918396
- S293 phosphorylation: QKCEILQsDSRCKDY | process: transcription, inhibited | note: NQO1, Nrf2 expression reduced | PMID 30576774
- K312 acetylation: FEELTLHkPTQVMPC | function: protein stabilization; molecular association, regulation | process: transcription, inhibited | protein binding: Tau (induced) | note: hP301S mutant Tau,  decreases the transcription of synaptic genes in the presence of P301S mutant, synapse loss and cognitive dysfunction | PMID 35917404
- K323 ubiquitylation: VMPCRAPkVGRLIYT | function: protein degradation | PMID 36163178
- K551 ubiquitylation: WTFVAPMkHRRSALG | function: protein degradation | PMID 36163178
- S599 phosphorylation: SEVTRMTsGRSGVGV | function: molecular association, regulation | process: carcinogenesis, inhibited; apoptosis, inhibited | protein binding: NRF2 (induced) | PMID 24127568
- S602 phosphorylation: TRMTSGRsGVGVAVT | function: protein stabilization; molecular association, regulation | process: carcinogenesis, inhibited; apoptosis, inhibited | protein binding: NRF2 (induced) | PMID 24127568

Protein: KEAP1 (kelch like ECH associated protein 1)
Protein type: Endoplasmic reticulum; Motility/polarity/chemotaxis; Transcription regulation; UBIQUITIN LIGASE; Ubiquitin conjugating system
UniProt: Q14145
